EC 2.4.1.203: trans-zeatin O-beta-D-glucosyltransferase

Reaction catalysed:
- trans-zeatin + UDP-alpha-D-glucose = O-beta-D-glucosyl-trans-zeatin + UDP + H(+)
Other names: uridine diphosphoglucose-zeatin O-glucosyltransferase; zeatin O-beta-D-glucosyltransferase; zeatin O-glucosyltransferase
Comments:
- Unlike EC 2.4.1.215, UDP-xylose can also act as donor (cf. EC 2.4.2.40).
Class: Transferases (EC 2.-.-.-) > Glycosyltransferases (EC 2.4.-.-) > Hexosyltransferases (EC 2.4.1.-)
Rhea reactions: trans-zeatin + UDP-alpha-D-glucose = O-beta-D-glucosyl-trans-zeatin + UDP + H(+) (RHEA:23224)

Swiss-Prot proteins (1 in 1 organisms):
- Phaseolus lunatus (Lima bean) (Phaseolus limensis): ZOG1 (Q9ZSK5)
